Organism: Homo sapiens

Regulation collected from pathway and interaction resources:
- AR (Androgen receptor) regulates transcription of [this gene product] [HTRIdb; PMID 20610535]
- HOXA2 (Homeobox protein Hox-A2) represses transcription of [this gene product] [ExTRI, NTNU.Curated; PMID 15634706]
- [this gene product] ([this gene product]) induces transcription of [this gene product] [NTNU.Curated; PMID 15327782]
- hsa-miR-181b-5p targets the mRNA of [this gene product] [miRTarBase; PMID 24055707]
- hsa-miR-181c targets the mRNA of [this gene product] [ncRDeathDB; PMID 25187057]
- hsa-miR-181c* targets the mRNA of [this gene product] [ncRDeathDB; PMID 25187057]
- Binding partners, no direction known: EYA1 [HINT, HPRD, SPIKE; PMID 11734542, 27880917, 33961781]; TLE3 [HINT, HuRI; PMID 33961781]; TLE5 [HINT, HPRD, HuRI, SPIKE; PMID 12441302, 16713569]

Intercellular roles and location: intracellular

Target: SIX2
Identifier: Q9NPC8
Protein name: Homeobox protein SIX2